A biochemical reaction

Equation:
L-2-Aminoadipate 6-semialdehyde + NAD+ + H2O <=> L-2-Aminoadipate + NADH + H+

Compounds:
H2O (C00001, H2O)
NAD+ (C00003, C21H28N7O14P2)
NADH (C00004, C21H29N7O14P2)
H+ (C00080, H)
L-2-Aminoadipate (C00956, C6H11NO4)
L-2-Aminoadipate 6-semialdehyde (C04076, C6H11NO3)

Substrate-product pairs:
NAD+ / NADH (RC00001)
L-2-Aminoadipate / L-2-Aminoadipate 6-semialdehyde (RC00080)

Pathways:
Lysine degradation (map00310)
Metabolic pathways (map01100)
Biosynthesis of secondary metabolites (map01110)
Microbial metabolism in diverse environments (map01120)

Modules:
Lysine degradation, lysine => saccharopine => acetoacetyl-CoA (M00032)

This reaction is L-2-aminoadipate-6-semialdehyde:NAD+ 6-oxidoreductase.
KEGG reaction R03102

Enzymes:
L-aminoadipate-semialdehyde dehydrogenase (EC 1.2.1.31)

Orthologs:
aldehyde dehydrogenase family 7 member A1 (ALDH7A1, K14085): human ALDH7A1; Arabidopsis ALDH7B4

Comment:
NADP+ (see R03103)
two-step reaction (see R02317+R11231)

Cross-references:
RHEA: 12311
